ModelSEED model template for fungi. Each reaction is followed by the functional roles that bring it into a model.

O2 + Cholesterol <=> H2O2 + Cholestenone (rxn01064; conditional)
  requires: cholesterol oxidase (EC 1.1.3.6)
NAD + Testosterone <=> NADH + H+ + Androstenedione (rxn01336; conditional)
  requires: 3alpha(17beta)-hydroxysteroid dehydrogenase (NAD+) (EC 1.1.1.239) OR 3(or 17)beta-hydroxysteroid dehydrogenase (EC 1.1.1.51) OR testosterone 17beta-dehydrogenase (EC 1.1.1.63)
NADP + Testosterone <=> NADPH + H+ + Androstenedione (rxn01338; conditional)
  requires: 3(or 17)beta-hydroxysteroid dehydrogenase (EC 1.1.1.51) OR testosterone 17beta-dehydrogenase (NADP+) (EC 1.1.1.64)
O2 + 3,4-Dihydroxy-9,10-secoandrosta-1,3,5(10)-triene-9,17-dione <=> H+ + 3-Hydroxy-5,9,17-trioxo-4,5:9,10-disecoandrosta-1(10),2-dien-4-oate (rxn03152; conditional)
  requires: 3,4-dihydroxy-9,10-secoandrosta-1,3,5(10)-triene-9,17-dione 4,5-dioxygenase (EC 1.13.11.25)

Name of this pathway: Steroid degradation